MNXR94823: 2-phosphoglycolate transport out of the carboxyzome

Reaction: 2-phosphoglycolate (MNXM2074) [side 1] = 2-phosphoglycolate (MNXM2074) [side 2]
Mass and charge balanced. Transport between compartments.

The same reaction in each source database:
- BiGG 2PGLYCtcx (2-phosphoglycolate transport out of the carboxyzome): 2-Phosphoglycolate [cytosol] = 2-Phosphoglycolate [cx]
- BiGG 2PGLYCth (2-Phosphoglycolate transport via passive diffusion, chloroplast): 2-Phosphoglycolate [cytosol] = 2-Phosphoglycolate [chloroplast]
- BiGG 2PGLYCtx (2-Phosphoglycolate transport via passive diffusion, glyoxysomal): 2-Phosphoglycolate [cytosol] = 2-Phosphoglycolate [peroxisome]
- BiGG EX_2pglyc_e (2 Phosphoglycolate exchange): 2-Phosphoglycolate [model boundary] = 2-Phosphoglycolate [extracellular]
- ModelSEED rxn31560 (R_Intracellular_2_Phosphoglycolate_transport_between_cytosol_and_plastid; 2-Phosphoglycolate transport via passive diffusion; R_Intracellular_2_Phosphoglycolate_transport; R_cpTrasport_C00988): 2-Phosphoglycolate [inside] = 2-Phosphoglycolate [outside]
- ModelSEED rxn34183 (2-Phosphoglycolate transport via passive diffusion, peroxisome; 2-Phosphoglycolate transport via passive diffusion; R_2PGLYCtg; R_Intracellular_2_Phosphoglycolate_transport): 2-Phosphoglycolate [outside] = 2-Phosphoglycolate [inside]
- ModelSEED rxn34453 (2-Phosphoglycolate transport via passive diffusion, glyoxysomal; 2-Phosphoglycolate transport via passive diffusion; R_2PGLYCtx; R_Intracellular_2_Phosphoglycolate_transport): 2-Phosphoglycolate [outside] = 2-Phosphoglycolate [inside]
